Pharmacometabolomics of Response to Sertraline and to Placebo in Major Depressive Disorder – Possible Role for Methoxyindole Pathway
Pharmacometabolomics of Response to Sertraline and to Placebo in Major Depressive Disorder – Possible Role for Methoxyindole Pathway. Hongjie Zhu, et al. PLoS One. 2013;8(7):e68283. PMC3714282, Figure 1

Abbreviations: HIOMT = hydroxyindole-O-methyltransferase; 5-HIAD = 5-Hydroxyindole acetyldehyde; NM-5-HT = N-methyl serotonin; 5-HTPOL = 5-Hydroxytryptophol; 5-MIAA = 5-Methoxyindole acetic acid; 5-MTPM = 5-methoxytryptamine. For the remaining metabolites, see .

Candidate Homo sapiens genes, from OCR of the figure and alias matching: TH, AR, MPG
